# 2-amino-4-ketopentanoate thiolase beta subunit
KEGG ortholog K21400
Symbol: ortB
EC: 2.3.1.263

[Functional classification]
* KEGG Orthology (KO) > Not Included in Pathway or Brite > Unclassified: metabolism > Enzymes with EC numbers
* Enzymes > 2. Transferases > 2.3  Acyltransferases > 2.3.1  Transferring groups other than aminoacyl groups > 2.3.1.263  2-amino-4-oxopentanoate thiolase

[References]
* Jeng IM et al. Ornithine degradation in Clostridium sticklandii; pyridoxal phosphate and coenzyme A dependent thiolytic cleavage of 2-amino-4-ketopentanoate to alanine and acetyl coenzyme A. Biochemistry 13:2898-903 (1974) PMID:4407783
* Fonknechten N et al. A conserved gene cluster rules anaerobic oxidative degradation of L-ornithine. J Bacteriol 191:3162-7 (2009) PMID:19251850
